Pathway: phospholipid metabolism
Organism: Acidobacterium capsulatum (strain ATCC 51196 / DSM 11244 / BCRC 80197 / JCM 7670 / NBRC 15755 / NCIMB 13165 / 161)

Class: Lipid metabolism

Member: Phosphate acyltransferase, gene plsX (ACP_1925), UniProt C1F8B4, EC 2.3.1.274
  a fatty acyl-[ACP] + phosphate = an acyl phosphate + holo-[ACP] [RHEA:42292]
  Location: Cytoplasm
  Evidence for the pathway: by sequence model
